20 reactions in ModelSEED biochemistry, ordered through shared intermediates.

1. ATP + D-Glucose <=> ADP + H+ + D-glucose-6-phosphate
  ATP:D-glucose 6-phosphotransferase, rxn00216; EC 2.7.1.1, 2.7.1.2; dG'0 -3.3 +/- 0.3 kcal/mol (openTECR)
2. D-glucose-6-phosphate <=> beta-D-Fructose 6-phosphate
  Glucose 6 Phosphate Isomerase, rxn33838; EC 5.3.1.9; dG'0 0.7 +/- 0.3 kcal/mol (openTECR)
3. Phosphate + beta-D-Fructose 6-phosphate => H2O + Acetylphosphate + D-Erythrose4-phosphate
  D-fructose-6-phosphate D-erythrose-4-phosphate-lyase (adding phosphate; acetyl-phosphate-forming), rxn15060; EC 4.1.2.22; dG'0 -11.5 +/- 0.6 kcal/mol (eQuilibrator)
4. ATP + Acetate <=> ADP + Acetylphosphate
  ATP:acetate phosphotransferase, rxn00225; EC 2.7.2.1, 2.7.2.15; dG'0 3.2 +/- 0.4 kcal/mol (openTECR)
5. 2-Phospho-D-glycerate <=> H2O + Phosphoenolpyruvate
  2-phospho-D-glycerate hydro-lyase (phosphoenolpyruvate-forming), rxn00459; EC 4.2.1.11; dG'0 -0.8 +/- 0.3 kcal/mol (openTECR)
6. ATP + Pyruvate <=> ADP + Phosphoenolpyruvate + H+
  ATP:pyruvate 2-O-phosphotransferase, rxn00148; EC 2.7.1.40; dG'0 4.7 +/- 1.1 kcal/mol (openTECR)
7. NAD + L-Lactate <=> NADH + Pyruvate + H+
  (S)-Lactate:NAD+ oxidoreductase, rxn00499; EC 1.1.1.27; dG'0 4.8 +/- 1.3 kcal/mol (openTECR)
8. 2-Phospho-D-glycerate <=> 3-Phosphoglycerate
  2-Phospho-D-glycerate 2,3-phosphomutase, rxn01106; EC 5.4.2.1, 5.4.2.11, 5.4.2.12; dG'0 -1.4 +/- 0.2 kcal/mol (openTECR)
9. ATP + 3-Phosphoglycerate <=> ADP + 1,3-Bisphospho-D-glycerate
  ATP:3-phospho-D-glycerate 1-phosphotransferase, rxn01100; EC 2.7.2.3; dG'0 4.9 +/- 0.3 kcal/mol (openTECR)
10. NAD + Phosphate + Glyceraldehyde3-phosphate <=> NADH + H+ + 1,3-Bisphospho-D-glycerate
  D-glyceraldehyde-3-phosphate:NAD+ oxidoreductase (phosphorylating), rxn00781; EC 1.2.1.12, 1.2.1.59; dG'0 0.5 +/- 0.6 kcal/mol (openTECR)
11. ATP + beta-D-Glucose <=> ADP + H+ + beta-D-Glucose 6-phosphate
  ATP:beta-D-glucose 6-phosphotransferase, rxn01169; EC 2.7.1.1, 2.7.1.2; dG'0 -3.3 +/- 0.3 kcal/mol (openTECR)
12. beta-D-Glucose 6-phosphate <=> D-fructose-6-phosphate
  beta-D-Glucose 6-phosphate ketol-isomerase, rxn02380; EC 5.3.1.9; dG'0 0.7 +/- 0.3 kcal/mol (openTECR)
13. Glyceraldehyde3-phosphate + Sedoheptulose7-phosphate <=> D-fructose-6-phosphate + D-Erythrose4-phosphate
  sedoheptulose-7-phosphate:D-glyceraldehyde-3-phosphate glyceronetransferase, rxn01333; EC 2.2.1.2; dG'0 0.0 +/- 0.3 kcal/mol (openTECR)
14. Glyceraldehyde3-phosphate + Sedoheptulose7-phosphate <=> D-Erythrose4-phosphate + beta-D-Fructose 6-phosphate
  TRANSALDOL-RXN.d, rxn29919; EC 2.2.1.2; dG'0 0.0 +/- 0.3 kcal/mol (openTECR)
15. beta-D-Glucose 6-phosphate <=> beta-D-Fructose 6-phosphate
  glucose-6-phosphate isomerase, rxn20522; EC 5.3.1.9; dG'0 0.7 +/- 0.3 kcal/mol (openTECR)
16. ADP + H+ => ATP + Pyruvate
  unnamed reaction, rxn47178; dG'0 -293.0 +/- 1.5 kcal/mol (dGPredictor)
17. ribose-5-phosphate <=> D-Ribulose5-phosphate
  D-ribose-5-phosphate aldose-ketose-isomerase, rxn00777; EC 5.3.1.6; dG'0 0.7 +/- 0.3 kcal/mol (openTECR)
18. D-Ribulose5-phosphate <=> D-Xylulose5-phosphate
  D-Ribulose-5-phosphate 3-epimerase, rxn01116; EC 5.1.3.1; dG'0 -0.2 +/- 0.3 kcal/mol (openTECR)
19. Phosphate + D-Xylulose5-phosphate => H2O + Glyceraldehyde3-phosphate + Acetylphosphate
  D-Xylulose 5-phosphate D-glyceraldehyde-3-phosphate-lyase (adding phosphate; acetyl-phosphate-forming), rxn01187; EC 4.1.2.22, 4.1.2.9; dG'0 -12.5 +/- 0.4 kcal/mol (eQuilibrator)
20. Glyceraldehyde3-phosphate + Sedoheptulose7-phosphate <=> ribose-5-phosphate + D-Xylulose5-phosphate
  Sedoheptulose-7-phosphate:D-glyceraldehyde-3-phosphate glycolaldehyde transferase, rxn01200; EC 2.2.1.1; dG'0 0.3 +/- 0.3 kcal/mol (openTECR)

Name of this MetaCyc pathway: Bifidobacterium shunt
Classes: Fermentation to Lactate; Fermentation to Acetate; Fermentation to Short-Chain Fatty Acids; ; Sugar Degradation; Carboxylate Degradation; Carbohydrate Degradation; Generation of Precursor Metabolite and Energy; Degradation/Utilization/Assimilation
Contains: D-sorbitol biosynthesis I; pyruvate fermentation to lactate